Organism: Homo sapiens

Complexes listed under this subunit:
1. [this subunit] x2 [PDB; PDB:6w2g]
2. CETN2, [this subunit], RAD23B, XPC [KEGG-MEDICUS]
3. HT_SC_Cluster154: [this subunit], RAD23B, XPC, NGLY1 [Compleat]
4. Png1p/Rad23p complex: [this subunit], RAD23B, NGLY1 [Compleat; PMID 15351714]
5. nucleotide-excision repair factor 2 complex: [this subunit], RAD23B, XPC [Compleat; PMID 7768886]
6. XPC complex, [this subunit] variant: CETN2, [this subunit], XPC [ComplexPortal; PMID 34731255, 16627479, 14755292, 33184426, 21962512; PDB:2OBH, PDB:2GGM]

Subunit: RAD23A